Acetyl-CoA biosynthesis in Staphylococcus aureus (strain USA300 / TCH1516)

Class: Metabolic intermediate biosynthesis

Sub-pathway: acetyl-CoA from acetate
Step 1 of 2: Acetate kinase, gene ackA (USA300HOU_1698), UniProt A8Z2M7, EC 2.7.2.1
  acetate + ATP = acetyl phosphate + ADP [RHEA:11352]
  Cofactors: Mg(2+), Mn(2+)
  Location: Cytoplasm
  Function: Catalyzes the formation of acetyl phosphate from acetate and ATP. Can also catalyze the reverse reaction.
  Evidence for the pathway: by sequence model
